Blood group biosynthesis in Homo sapiens
Subsystem of Human-GEM, a genome-scale metabolic model of Homo sapiens. It holds 45 reactions and 19 genes.

1. UDP-GlcNAc:betaGal beta-1,3-N-acetylglucosaminyltransferase (LacCer pool), EC 2.4.1.206
   LacCer pool + UDP-N-acetylglucosamine → H+ + lc3Cer + UDP  (Golgi apparatus)
   Genes: B3GNT5

2. beta-1,3-galactosyltransferase (lc3Cer), EC 2.4.1.-
   lc3Cer + UDP-galactose → H+ + lc4Cer + UDP  (Golgi apparatus)
   Genes: B3GALT5

3. type 1 galactoside alpha-(1,2)-fucosyltransferase (lc4Cer to type I H glycolipid), EC 2.4.1.69
   GDP-L-fucose + lc4Cer → GDP + H+ + type I H glycolipid  (Golgi apparatus)
   Genes: FUT1 or FUT2

4. type I H glycolipid to G00042 conversion
   type I H glycolipid + UDP-N-acetyl-D-galactosamine → H+ + type I A glycolipid + UDP  (Golgi apparatus)
   Genes: ABO

5. 3-galactosyl-N-acetylglucosaminide 4-alpha-L-fucosyltransferase (type I A glycolipid), EC 2.4.1.65
   GDP-L-fucose + type I A glycolipid → fucacgalfucgalacglcgalgluside heparan sulfate + GDP + H+  (Golgi apparatus)
   Genes: FUT5 or FUT6 or FUT3

6. type I H glycolipid to type I B glycolipid conversion, EC 2.4.1.40
   type I H glycolipid + UDP-galactose → H+ + type I B glycolipid + UDP  (Golgi apparatus)
   Genes: ABO

7. 3-galactosyl-N-acetylglucosaminide 4-alpha-L-fucosyltransferase (type I B glycolipid), EC 2.4.1.65
   GDP-L-fucose + type I B glycolipid → fucgalfucgalacglcgalgluside heparan sulfate + GDP + H+  (Golgi apparatus)
   Genes: FUT5 or FUT6 or FUT3

8. 3-galactosyl-N-acetylglucosaminide 4-alpha-L-fucosyltransferase (type I H glycolipid), EC 2.4.1.65
   GDP-L-fucose + type I H glycolipid → GDP + H+ + Leb Glycolipid  (Golgi apparatus)
   Genes: FUT3 or FUT5
   Evidence: PMID 12493760, 1977660, 7721776

9. N-acetyllactosaminide alpha-2,3-sialyltransferase (lc4Cer to acngalacglcgalgluside heparan sulfate), EC 2.4.3.6
   CMP-N-acetylneuraminate + lc4Cer → acngalacglcgalgluside heparan sulfate + CMP + H+  (Golgi apparatus)
   Genes: ST3GAL4 or ST3GAL3

10. fucosyltransferase 3 (Lewis blood group) (acngalacglcgalgluside heparan sulfate), EC 2.4.1.-
   acngalacglcgalgluside heparan sulfate + GDP-L-fucose → GDP + H+ + IV3Neu5Ac,III4Fuc-Lc4Cer  (Golgi apparatus)
   Genes: FUT3

11. beta-1,4-galactosyltransferase (lc3Cer), EC 2.4.1.-
   lc3Cer + UDP-galactose → H+ + lactoneotetraosylceramide + UDP  (Golgi apparatus)
   Genes: B4GALT1 or B4GALT2 or B4GALT4 or B4GALT3

12. UDP-GlcNAc:betaGal beta-1,3-N-acetylglucosaminyltransferase (lactoneotetraosylceramide), EC 2.4.1.-
   lactoneotetraosylceramide + UDP-N-acetylglucosamine → H+ + nLc5Cer + UDP  (Golgi apparatus)
   Genes: B3GNT2

13. beta-1,4-galactosyltransferase (nLc5Cer), EC 2.4.1.-
   nLc5Cer + UDP-galactose → H+ + nLc6Cer + UDP  (Golgi apparatus)
   Genes: B4GALT1 or B4GALT2 or B4GALT4 or B4GALT3
   Evidence: PMID 10072769

14. type 1 galactoside alpha-(1,2)-fucosyltransferase (nLc6Cer), EC 2.4.1.69
   GDP-L-fucose + nLc6Cer → GDP + H+ + VI2Fuc-nLc6  (Golgi apparatus)
   Genes: FUT1 or FUT2

15. UDP-N-acetyl-D-galactosamine to acgalfucgalacglcgal14acglcgalgluside heparan sulfate conversion, EC 2.4.1.40
   UDP-N-acetyl-D-galactosamine + VI2Fuc-nLc6 → acgalfucgalacglcgal14acglcgalgluside heparan sulfate + H+ + UDP  (Golgi apparatus)
   Genes: ABO

16. galactosyltransferase (acgalfucgalacglcgal14acglcgalgluside heparan sulfate), EC 2.4.1.-
   acgalfucgalacglcgal14acglcgalgluside heparan sulfate + UDP-galactose → galacgalfucgalacglcgal14acglcgalgluside heparan sulfate + H+ + UDP  (Golgi apparatus)

17. type 1 galactoside alpha-(1,2)-fucosyltransferase (galacgalfucgalacglcgal14acglcgalgluside heparan sulfate), EC 2.4.1.69
   galacgalfucgalacglcgal14acglcgalgluside heparan sulfate + GDP-L-fucose → fucgalacgalfucgalacglcgal14acglcgalgluside heparan sulfate + GDP + H+  (Golgi apparatus)
   Genes: FUT1 or FUT2

18. fucgalacgalfucgalacglcgal14acglcgalgluside heparan sulfate to type IIIAb conversion, EC 2.4.1.40
   fucgalacgalfucgalacglcgal14acglcgalgluside heparan sulfate + UDP-N-acetyl-D-galactosamine → H+ + type IIIAb + UDP  (Golgi apparatus)
   Genes: ABO

19. fucosylgalactoside 3-alpha-galactosyltransferase (VI2Fuc-nLc6), EC 2.4.1.37
   UDP-galactose + VI2Fuc-nLc6 → G00083 + H+ + UDP  (Golgi apparatus)
   Genes: ABO

20. fucosyltransferase (VI2Fuc-nLc6), EC 2.4.1.-
   GDP-L-fucose + VI2Fuc-nLc6 → fucfucgalacglcgal14acglcgalgluside heparan sulfate + GDP + H+  (Golgi apparatus)
   Genes: FUT9

21. fucosyltransferase (fucfucgalacglcgal14acglcgalgluside heparan sulfate), EC 2.4.1.-
   fucfucgalacglcgal14acglcgalgluside heparan sulfate + GDP-L-fucose → fucfucfucgalacglcgal14acglcgalgluside heparan sulfate + GDP + H+  (Golgi apparatus)
   Genes: FUT9

22. UDP-GlcNAc:betaGal beta-1,3-N-acetylglucosaminyltransferase (nLc6Cer), EC 2.4.1.149
   nLc6Cer + UDP-N-acetylglucosamine → H+ + nLc7Cer + UDP  (Golgi apparatus)
   Genes: B3GNT2

23. beta-1,4-galactosyltransferase (nLc7Cer), EC 2.4.1.-
   nLc7Cer + UDP-galactose → H+ + nLc8Cer + UDP  (Golgi apparatus)

24. fucosyltransferase (nLc8Cer), EC 2.4.1.-
   GDP-L-fucose + nLc8Cer → fucgalacglc13galacglcgal14acglcgalgluside heparan sulfate + GDP + H+  (Golgi apparatus)
   Genes: FUT9

25. fucosyltransferase (fucgalacglc13galacglcgal14acglcgalgluside heparan sulfate), EC 2.4.1.-
   fucgalacglc13galacglcgal14acglcgalgluside heparan sulfate + GDP-L-fucose → fucfucgalacglc13galacglcgal14acglcgalgluside heparan sulfate + GDP + H+  (Golgi apparatus)
   Genes: FUT9

26. fucosyltransferase, EC 2.4.1.-
   fucfucgalacglc13galacglcgal14acglcgalgluside heparan sulfate + GDP-L-fucose → fucfucfucgalacglc13galacglcgal14acglcgalgluside heparan sulfate + GDP + H+  (Golgi apparatus)
   Genes: FUT9

27. glucosaminyl (N-acetyl) transferase 2 (I blood group) (nLc6Cer), EC 2.4.1.150
   nLc6Cer + UDP-N-acetylglucosamine → G00077 + H+ + UDP  (Golgi apparatus)
   Genes: GCNT2

28. beta-1,4-galactosyltransferase (G00077), EC 2.4.1.-
   G00077 + UDP-galactose → H+ + iso-nLc8Cer + UDP  (Golgi apparatus)
   Genes: B4GALT1 or B4GALT2 or B4GALT3 or B4GALT4
   Evidence: PMID 9405390, 9792633

29. Galactoside 2-Alpha-L-Fucosyltransferase 1, EC 2.4.1.69
   2 GDP-L-fucose + iso-nLc8Cer → fucfucgalacglcgalacglcgal14acglcgalgluside heparan sulfate + 2 GDP + 2 H+  (Golgi apparatus)
   Genes: FUT1
   Evidence: PMID 2118655

30. ABO, alpha 1-3-N-acetylgalactosaminyltransferase and alpha 1-3-galactosyltransferase, EC 2.4.1.40
   fucfucgalacglcgalacglcgal14acglcgalgluside heparan sulfate + 2 UDP-galactose → galgalfucfucgalacglcgalacglcgal14acglcgalgluside heparan sulfate + 2 H+ + 2 UDP  (Golgi apparatus)
   Genes: ABO

31. fucosyltransferase (nLc6Cer to V3Fuc-nLc6Cer), EC 2.4.1.-
   GDP-L-fucose + nLc6Cer → GDP + H+ + V3Fuc-nLc6Cer  (Golgi apparatus)
   Genes: FUT9

32. fucosyltransferase (V3Fuc-nLc6Cer), EC 2.4.1.-
   GDP-L-fucose + V3Fuc-nLc6Cer → fucfuc132galacglcgal14acglcgalgluside heparan sulfate + GDP + H+  (Golgi apparatus)
   Genes: FUT9

33. fucosyltransferase (nLc6Cer to III3Fuc-nLc6Cer), EC 2.4.1.-
   GDP-L-fucose + nLc6Cer → GDP + H+ + III3Fuc-nLc6Cer  (Golgi apparatus)
   Genes: FUT9

34. ST3 beta-galactoside alpha-2,3-sialyltransferase (nLc6Cer), EC 2.4.3.6
   CMP-N-acetylneuraminate + nLc6Cer → CMP + H+ + VI3NeuAc-nLc6Cer  (Golgi apparatus)
   Genes: ST3GAL6

35. type 1 galactoside alpha-(1,2)-fucosyltransferase (lactoneotetraosylceramide), EC 2.4.1.69
   GDP-L-fucose + lactoneotetraosylceramide → GDP + H+ + type II H glycolipid  (Golgi apparatus)
   Genes: FUT1 or FUT2

36. type II H glycolipid to galfuc12gal14acglcgalgluside heparan sulfate conversion, EC 2.4.1.40
   type II H glycolipid + UDP-galactose → galfuc12gal14acglcgalgluside heparan sulfate + H+ + UDP  (Golgi apparatus)
   Genes: ABO

37. type II H glycolipid to acgalfuc12gal14acglcgalgluside heparan sulfate conversion, EC 2.4.1.40
   type II H glycolipid + UDP-N-acetyl-D-galactosamine → acgalfuc12gal14acglcgalgluside heparan sulfate + H+ + UDP  (Golgi apparatus)
   Genes: ABO

38. galactosyltransferase (acgalfuc12gal14acglcgalgluside heparan sulfate), EC 2.4.1.-
   acgalfuc12gal14acglcgalgluside heparan sulfate + UDP-galactose → galacgalfuc12gal14acglcgalgluside heparan sulfate + H+ + UDP  (Golgi apparatus)

39. type 1 galactoside alpha-(1,2)-fucosyltransferase (galacgalfuc12gal14acglcgalgluside heparan sulfate), EC 2.4.1.69
   galacgalfuc12gal14acglcgalgluside heparan sulfate + GDP-L-fucose → GDP + H+ + type III H glycolipid  (Golgi apparatus)
   Genes: FUT1 or FUT2

40. G00058 to G00059 conversion, EC 2.4.1.40
   type III H glycolipid + UDP-N-acetyl-D-galactosamine → H+ + type III A glycolipid + UDP  (Golgi apparatus)
   Genes: ABO

41. alpha-(1,3)-fucosyltransferase (type II H glycolipid), EC 2.4.1.152
   GDP-L-fucose + type II H glycolipid → GDP + H+ + Ley Glycolipid  (Golgi apparatus)
   Genes: FUT9
   Evidence: PMID 10386598

42. fucosyltransferase (lactoneotetraosylceramide), EC 2.4.1.-
   GDP-L-fucose + lactoneotetraosylceramide → GDP + H+ + lacto-N-fucopentaosyl-III-ceramide  (Golgi apparatus)
   Genes: FUT9

43. ST3 beta-galactoside alpha-2,3-sialyltransferase (lactoneotetraosylceramide), EC 2.4.3.6
   CMP-N-acetylneuraminate + lactoneotetraosylceramide → CMP + H+ + sialyl-3-paragloboside  (Golgi apparatus)
   Genes: ST3GAL6

44. fucosyltransferase (sialyl-3-paragloboside), EC 2.4.1.-
   GDP-L-fucose + sialyl-3-paragloboside → GDP + H+ + IV3NeuAc,III3Fuc-nLc4Cer  (Golgi apparatus)
   Genes: FUT9

45. ST8 alpha-N-acetyl-neuraminide alpha-2,8-sialyltransferase (sialyl-3-paragloboside), EC 2.4.99.-
   CMP-N-acetylneuraminate + sialyl-3-paragloboside → 3,8-LD1 + CMP + H+  (Golgi apparatus)
   Genes: ST8SIA5